# VND1 regulon

Organism: Arabidopsis thaliana
Source: AGRIS AtRegNet

Activated targets (1):
- VND7 (AT1G71930), vascular related NAC-domain protein 7: direct, PMID 25265867

Regulator gene: AT2G18060, vascular related NAC-domain protein 1
